Category: nucleus (part 2 of 3)
Organism: Homo sapiens
Source: Ramilowski location, location

Members (8019):
HMCES, HMG20A, HMG20B, HMGA1, HMGA2, HMGB1, HMGB2, HMGB3, HMGB4, HMGN1, HMGN2, HMGN3, HMGN4, HMGN5, HMGXB3, HMGXB4, HMMR, HMX1, HMX2, HMX3, HNF1A, HNF1B, HNF4A, HNF4G, HNRNPA0, HNRNPA1, HNRNPA1L2, HNRNPA2B1, HNRNPA3, HNRNPAB, HNRNPC, HNRNPCL1, HNRNPD, HNRNPDL, HNRNPF, HNRNPH1, HNRNPH2, HNRNPH3, HNRNPK, HNRNPL, HNRNPLL, HNRNPM, HNRNPR, HNRNPU, HNRNPUL1, HNRNPUL2, HOATZ, HOMER1, HOMER2, HOMER3
HOMEZ, HOOK3, HOPX, HORMAD1, HORMAD2, HOXA1, HOXA10, HOXA11, HOXA13, HOXA2, HOXA3, HOXA4, HOXA5, HOXA6, HOXA7, HOXA9, HOXB1, HOXB13, HOXB2, HOXB3, HOXB4, HOXB5, HOXB6, HOXB7, HOXB8, HOXB9, HOXC10, HOXC11, HOXC12, HOXC13, HOXC4, HOXC5, HOXC6, HOXC8, HOXC9, HOXD1, HOXD10, HOXD11, HOXD12, HOXD13, HOXD3, HOXD4, HOXD8, HOXD9, HP1BP3, HPCA, HPF1, HPN, HPS1, HPS4
HPS6, HPSE, HR, HRAS, HS1BP3, HSBP1, HSBP1L1, HSD17B2, HSD17B4, HSF1, HSF2, HSF2BP, HSF4, HSF5, HSFX2, HSFY2, HSH2D, HSP90AA1, HSP90AB1, HSPA1A, HSPA1B, HSPA1L, HSPA2, HSPA4, HSPA4L, HSPA5, HSPA6, HSPA8, HSPA9, HSPB1, HSPB2, HSPB3, HSPB6, HSPB7, HSPB8, HSPB9, HSPD1, HSPE1, HSPH1, HTATIP2, HTATSF1, HTT, HUS1, HUWE1, HYCC1, HYCC2, HYDIN, HYPK, IBTK, ICE2
ID1, ID2, ID3, ID4, IDO1, IDO2, IER3, IER5, IFFO1, IFI16, IFI35, IFIH1, IFIT1, IFIT2, IFRD1, IFRD2, IFT122, IFT172, IFT46, IFT57, IFT70A, IFT70B, IFTAP, IGBP1, IGF2BP1, IGF2BP2, IGF2BP3, IGF2R, IGFBP3, IGFBP5, IGFN1, IGHMBP2, IHO1, IK, IKBKB, IKBKE, IKBKG, IKZF1, IKZF2, IKZF3, IKZF4, IKZF5, IL13RA1, IL15, IL16, IL18BP, IL1B, IL31, IL33, IL37
IL4R, IL5, IL6ST, ILF2, ILF3, ILK, ILKAP, IMP3, IMP4, IMPACT, IMPDH1, IMPDH2, IMPG1, IMUP, INCA1, INCENP, INF2, ING1, ING2, ING3, ING4, ING5, INIP, INKA1, INKA2, INO80, INO80B, INO80C, INO80D, INO80E, INPP4A, INPP4B, INSM1, INSM2, INSR, INSYN1, INSYN2A, INSYN2B, INTS1, INTS10, INTS11, INTS12, INTS14, INTS15, INTS2, INTS3, INTS4, INTS5, INTS6, INTS6L
INTS7, INTS8, INTS9, INTU, INVS, IP6K1, IP6K2, IP6K3, IPMK, IPO11, IPO13, IPO4, IPO5, IPO7, IPO8, IPO9, IPPK, IQCA1, IQCC, IQCE, IQCH, IQCJ, IQCK, IQGAP1, IQGAP2, IQGAP3, IQSEC1, IQUB, IRAG2, IRAK1, IRAK1BP1, IRF1, IRF2, IRF2BP1, IRF2BP2, IRF2BPL, IRF3, IRF4, IRF5, IRF6, IRF7, IRF8, IRF9, IRS2, IRX1, IRX2, IRX3, IRX4, IRX5, IRX6
ISCU, ISG20, ISG20L2, ISL1, ISL2, ISOC2, ISX, ISY1, ITCH, ITGA7, ITGAV, ITGB1BP1, ITGB3BP, ITGB4, ITK, ITPK1, ITPKA, ITPKB, ITPKC, ITPRID2, ITPRIP, ITPRIPL1, ITSN1, IVNS1ABP, IWS1, JADE1, JADE2, JADE3, JAK2, JARID2, JAZF1, JCHAIN, JDP2, JHY, JMJD1C, JMJD4, JMJD6, JMJD7, JMJD8, JMY, JOSD1, JOSD2, JPH1, JPH2, JPT1, JPT2, JRK, JRKL, JSRP1, JUN
JUNB, JUND, JUP, KALRN, KANK1, KANSL1, KANSL1L, KANSL2, KANSL3, KARS1, KASH5, KAT14, KAT2A, KAT2B, KAT5, KAT6A, KAT6B, KAT7, KAT8, KATNB1, KATNIP, KAZN, KBTBD11, KBTBD12, KBTBD2, KBTBD3, KBTBD4, KBTBD6, KBTBD7, KBTBD8, KCMF1, KCNE4, KCNIP2, KCNIP3, KCNIP4, KCNJ12, KCNN3, KCTD1, KCTD10, KCTD13, KCTD14, KCTD15, KCTD17, KCTD18, KCTD19, KCTD20, KCTD21, KCTD4, KCTD5, KCTD6
KCTD7, KCTD8, KCTD9, KDF1, KDM1A, KDM1B, KDM2A, KDM2B, KDM3A, KDM3B, KDM4A, KDM4B, KDM4C, KDM4D, KDM4E, KDM5A, KDM5B, KDM5C, KDM5D, KDM6A, KDM6B, KDM7A, KDM8, KDR, KEAP1, KHDRBS1, KHDRBS2, KHDRBS3, KHNYN, KHSRP, KIAA0232, KIAA0408, KIAA0513, KIAA0753, KIAA0825, KIAA0930, KIAA1143, KIAA1210, KIAA1586, KIAA1614, KIAA1671, KIAA1958, KICS2, KIDINS220, KIF14, KIF17, KIF18A, KIF18B, KIF20A, KIF20B
KIF21A, KIF22, KIF23, KIF2A, KIF2B, KIF2C, KIF3B, KIF4A, KIFAP3, KIFC1, KIFC2, KIFC3, KIN, KIRREL2, KLC2, KLF1, KLF10, KLF11, KLF12, KLF13, KLF14, KLF15, KLF16, KLF17, KLF2, KLF3, KLF4, KLF5, KLF6, KLF7, KLF8, KLF9, KLHDC2, KLHDC3, KLHDC9, KLHL11, KLHL13, KLHL14, KLHL15, KLHL20, KLHL25, KLHL26, KLHL29, KLHL31, KLHL32, KLHL33, KLHL34, KLHL36, KLHL38, KLHL40
KLHL41, KLHL6, KLHL7, KLHL9, KLK4, KLK6, KLLN, KLRG2, KMT2A, KMT2B, KMT2C, KMT2D, KMT2E, KMT5A, KMT5B, KMT5C, KNCN, KNL1, KNOP1, KNSTRN, KNTC1, KPNA1, KPNA2, KPNA3, KPNA4, KPNA5, KPNA6, KPNA7, KPNB1, KPTN, KRBA1, KRBOX1, KRBOX4, KRBOX5, KRCC1, KRI1, KRR1, KRT10, KRT12, KRT13, KRT14, KRT17, KRT18, KRT23, KRT5, KRT8, KRTAP5-2, KRTAP5-3, KRTAP5-4, KRTAP5-5
KRTAP5-6, KRTAP5-7, KRTAP5-8, KTI12, KTN1, KXD1, L1CAM, L3MBTL1, L3MBTL2, L3MBTL3, L3MBTL4, LACTB, LAD1, LALBA, LAMA1, LAMTOR1, LAMTOR5, LANCL1, LANCL2, LARP1, LARP4, LARP4B, LARP6, LARP7, LAS1L, LAS2, LATS2, LBH, LBR, LBX1, LBX2, LCMT1, LCOR, LCORL, LCP2, LDB1, LDB2, LDHA, LDOC1, LEF1, LEKR1, LEMD2, LEMD3, LENG1, LENG8, LEO1, LEUTX, LGALS1, LGALS12, LGALS13
LGALS14, LGALS16, LGALS3, LGALS7B, LGALS8, LHPP, LHX1, LHX2, LHX3, LHX4, LHX5, LHX6, LHX8, LHX9, LIG1, LIG3, LIG4, LIMA1, LIMCH1, LIMD1, LIMK1, LIMK2, LIMS1, LIMS2, LIMS3, LIMS4, LIN28A, LIN28B, LIN37, LIN52, LIN54, LIN9, LINC01565, LINC03042, LINS1, LIPE, LITAF, LKAAEAR1, LLPH, LMCD1, LMNA, LMNB1, LMNB2, LMNTD1, LMO1, LMO2, LMO3, LMO4, LMO7, LMX1A
LMX1B, LNP1, LORICRIN, LOX, LOXL1, LOXL2, LPIN1, LPIN2, LPIN3, LPP, LPXN, LRATD1, LRATD2, LRCH4, LRIF1, LRMDA, LRP1, LRP5, LRPAP1, LRPPRC, LRRC10, LRRC10B, LRRC2, LRRC34, LRRC41, LRRC42, LRRC45, LRRC72, LRRC75A, LRRC75B, LRRFIP1, LRRFIP2, LRSAM1, LRWD1, LSG1, LSM1, LSM10, LSM11, LSM2, LSM3, LSM4, LSM5, LSM6, LSM7, LSM8, LTA4H, LTC4S, LTF, LTN1, LTV1
LUC7L, LUC7L2, LUC7L3, LUZP1, LUZP4, LYAR, LYL1, LYN, LYPLA1, LYRM1, LYRM4, LZTR1, MAB21L1, MAB21L2, MAB21L3, MAB21L4, MACC1, MACF1, MACIR, MACROD1, MACROD2, MACROH2A1, MACROH2A2, MAD1L1, MAD2L1, MAD2L1BP, MAD2L2, MADCAM1, MAEA, MAEL, MAF, MAF1, MAFA, MAFB, MAFF, MAFG, MAFK, MAGEA1, MAGEA10, MAGEA11, MAGEA12, MAGEA2B, MAGEA3, MAGEA4, MAGEA5P, MAGEA6, MAGEA8, MAGEA9B, MAGEB1, MAGEB10
MAGEB16, MAGEB17, MAGEB18, MAGEB2, MAGEB3, MAGEB4, MAGEB5, MAGEB6, MAGEC1, MAGEC2, MAGEC3, MAGED1, MAGED2, MAGED4, MAGEE1, MAGEE2, MAGEF1, MAGEH1, MAGEL2, MAGI1, MAGI3, MAGOH, MAGOHB, MAGT1, MAJIN, MAK, MAK16, MALT1, MAML1, MAML2, MAML3, MAMLD1, MAMSTR, MAN2C1, MANBAL, MANF, MANSC1, MAP10, MAP1A, MAP1B, MAP1S, MAP2, MAP2K1, MAP2K2, MAP2K3, MAP2K4, MAP2K5, MAP2K6, MAP2K7, MAP3K12
MAP3K14, MAP3K2, MAP3K6, MAP3K7, MAP3K7CL, MAP4, MAP6D1, MAP7, MAPK1, MAPK10, MAPK11, MAPK12, MAPK13, MAPK14, MAPK15, MAPK1IP1L, MAPK3, MAPK4, MAPK6, MAPK7, MAPK8, MAPK8IP1, MAPK9, MAPKAP1, MAPKAPK2, MAPKAPK3, MAPKAPK5, MAPRE2, MAPRE3, MAPT, MARCHF8, MARCKSL1, MARF1, MARK2, MARS1, MARVELD1, MARVELD2, MAST1, MAST2, MAST3, MAST4, MASTL, MATCAP1, MATCAP2, MATK, MATR3, MAU2, MAX, MAZ, MBD1
MBD2, MBD3, MBD3L1, MBD3L2, MBD3L3, MBD3L4, MBD3L5, MBD4, MBD5, MBD6, MBIP, MBNL1, MBNL2, MBNL3, MBP, MBTD1, MC3R, MCAM, MCAT, MCC, MCFD2, MCIDAS, MCL1, MCM10, MCM2, MCM3, MCM3AP, MCM4, MCM5, MCM6, MCM7, MCM8, MCM9, MCMBP, MCRIP1, MCRIP2, MCRS1, MDC1, MDFI, MDFIC, MDH2, MDK, MDM1, MDM2, MDM4, MDN1, MEA1, MEAF6, MECOM, MECP2
MECR, MED1, MED10, MED11, MED12, MED12L, MED13, MED13L, MED14, MED15, MED16, MED17, MED18, MED19, MED20, MED21, MED22, MED23, MED24, MED25, MED26, MED27, MED28, MED29, MED30, MED31, MED4, MED6, MED7, MED8, MED9, MEF2A, MEF2B, MEF2C, MEF2D, MEFV, MEGF9, MEI1, MEIG1, MEIOC, MEIS1, MEIS2, MEIS3, MELK, MEN1, MENT, MEOX1, MEOX2, MESP1, MESP2
METAP1, METTL1, METTL14, METTL16, METTL17, METTL21C, METTL22, METTL23, METTL25, METTL25B, METTL26, METTL3, METTL8, METTL9, MEX3A, MEX3B, MEX3C, MEX3D, MFAP1, MFI, MFSD2A, MGA, MGMT, MGRN1, MIA2, MIB2, MID1, MID1IP1, MIDEAS, MIDN, MIER1, MIER2, MIER3, MIF4GD, MIGA1, MIGA2, MIIP, MINAR1, MINDY3, MINDY4, MINDY4B, MINK1, MIOS, MIR9-1HG, MIS12, MIS18A, MIS18BP1, MISP, MITF, MIX23
MIXL1, MKI67, MKNK1, MKNK2, MKRN1, MKRN2, MKRN2OS, MKRN3, MKX, MLF1, MLF2, MLH1, MLH3, MLIP, MLLT1, MLLT10, MLLT11, MLLT3, MLLT6, MLX, MLXIP, MLXIPL, MLYCD, MMACHC, MMP2, MMS19, MMS22L, MMTAG2, MNAT1, MND1, MNDA, MNS1, MNT, MNX1, MOAP1, MOB1B, MOB2, MOCS1, MON1A, MON1B, MON2, MORC1, MORC2, MORC3, MORC4, MORF4L1, MORF4L2, MOSPD2, MOV10, MPDZ
MPG, MPHOSPH10, MPHOSPH6, MPHOSPH8, MPLKIP, MPND, MPO, MPRIP, MPZL1, MRAP2, MRE11, MREG, MRFAP1, MRGBP, MRI1, MRM2, MRNIP, MRO, MROH1, MROH2A, MROH2B, MROH5, MROH6, MROH7, MROH8, MRPL12, MRPL3, MRPS17, MRTFA, MRTFB, MRTO4, MS4A3, MSANTD1, MSANTD2, MSANTD3, MSC, MSGN1, MSH2, MSH3, MSH4, MSH5, MSH6, MSI1, MSL1, MSL2, MSL3, MSN, MSRA, MSRB1, MSRB2
MSX1, MSX2, MT1A, MT1E, MT1F, MT1H, MT1X, MT2A, MT3, MTA1, MTA2, MTA3, MTAP, MTBP, MTCP1, MTDH, MTF1, MTF2, MTG1, MTG2, MTHFSD, MTM1, MTMR1, MTMR11, MTMR14, MTMR2, MTMR3, MTMR4, MTMR6, MTMR8, MTNAP1, MTOR, MTPAP, MTPN, MTRES1, MTREX, MTUS1, MTX3, MUC1, MUC12, MUC16, MUC2, MUC3A, MUS81, MUSTN1, MUTYH, MVB12A, MVP, MX1, MX2
MXD1, MXD3, MXD4, MXI1, MXRA7, MYB, MYBBP1A, MYBL1, MYBL2, MYBPC2, MYC, MYCBP, MYCBP2, MYCBPAP, MYCL, MYCN, MYCT1, MYD88, MYEF2, MYF5, MYF6, MYG1, MYH11, MYH2, MYH9, MYL6B, MYNN, MYO18A, MYO18B, MYO1B, MYO1C, MYO1F, MYO6, MYO9B, MYOCD, MYOD1, MYOF, MYOG, MYORG, MYOZ1, MYPN, MYPOP, MYRF, MYRFL, MYSM1, MYT1, MYT1L, MZF1, N4BP1, N4BP2
N4BP2L1, N4BP2L2, NAA10, NAA11, NAA15, NAA20, NAA38, NAB1, NAB2, NABP1, NABP2, NACA, NACA2, NACAD, NACC1, NACC2, NAE1, NAF1, NAIF1, NAMPT, NANOG, NANOGNB, NANOS3, NAP1L1, NAP1L2, NAP1L3, NAP1L4, NAP1L5, NARF, NASP, NAT10, NAT14, NAV1, NAV2, NAV3, NBEA, NBN, NCAPD2, NCAPD3, NCAPG, NCAPG2, NCAPH, NCAPH2, NCBP1, NCBP2, NCBP2L, NCBP3, NCF4, NCK1, NCK2
NCKIPSD, NCL, NCOA1, NCOA2, NCOA3, NCOA4, NCOA5, NCOA6, NCOA7, NCOR1, NCOR2, NDC1, NDC80, NDE1, NDEL1, NDN, NDRG1, NDUFA13, NDUFA4, NDUFA4L2, NDUFAF3, NDUFAF6, NDUFB10, NDUFB7, NDUFB9, NDUFS5, NDUFS7, NDUFS8, NECTIN2, NEDD4, NEDD8, NEDD9, NEIL1, NEIL2, NEIL3, NEK1, NEK11, NEK2, NEK3, NEK4, NEK6, NEK7, NEK8, NEK9, NELFA, NELFB, NELFCD, NELFE, NEMF, NEPRO
NES, NET1, NEURL1, NEUROD1, NEUROD2, NEUROD4, NEUROD6, NEUROG1, NEUROG2, NEUROG3, NEXMIF, NEXN, NF2, NFAT5, NFATC1, NFATC2, NFATC2IP, NFATC3, NFATC4, NFE2, NFE2L1, NFE2L2, NFE2L3, NFE4, NFIA, NFIB, NFIC, NFIL3, NFIX, NFKB1, NFKB2, NFKBIA, NFKBIB, NFKBID, NFKBIE, NFKBIL1, NFKBIZ, NFRKB, NFS1, NFU1, NFX1, NFXL1, NFYA, NFYB, NFYC, NGDN, NGF, NGRN, NHEJ1, NHERF1
NHERF2, NHLH1, NHLH2, NHLRC1, NHP2, NHS, NIBAN2, NICN1, NIF3L1, NIFK, NIP7, NIPBL, NKAP, NKAPD1, NKAPL, NKD1, NKD2, NKPD1, NKRF, NKTR, NKX1-1, NKX1-2, NKX2-1, NKX2-2, NKX2-3, NKX2-4, NKX2-5, NKX2-6, NKX2-8, NKX3-1, NKX3-2, NKX6-1, NKX6-2, NKX6-3, NLE1, NLK, NLRP1, NLRP2, NLRP5, NMD3, NME1, NME2, NME8, NMES1, NMI, NMNAT1, NMRAL1, NMT1, NOA1, NOB1
NOBOX, NOC2L, NOC3L, NOC4L, NOL10, NOL11, NOL12, NOL3, NOL4, NOL4L, NOL6, NOL7, NOL8, NOL9, NOLC1, NOM1, NONO, NOP10, NOP14, NOP16, NOP2, NOP53, NOP56, NOP58, NOP9, NOPCHAP1, NOS1, NOSIP, NOTCH1, NOTCH2, NOTCH3, NOTCH4, NOTO, NOVA1, NOVA2, NOX1, NOX4, NOXRED1, NPAP1, NPAS1, NPAS2, NPAS3, NPAS4, NPAT, NPDC1, NPEPPS, NPHP3, NPHP4, NPIPA1, NPIPA3
NPIPA5, NPIPA7, NPIPA8, NPIPB15, NPIPB9, NPLOC4, NPM1, NPM2, NPM3, NPR3, NPRL2, NPRL3, NPS, NQO1, NR0B1, NR0B2, NR1D1, NR1D2, NR1H2, NR1H3, NR1H4, NR1I2, NR1I3, NR2C1, NR2C2, NR2C2AP, NR2E1, NR2E3, NR2F1, NR2F2, NR2F6, NR3C1, NR3C2, NR4A1, NR4A2, NR4A3, NR5A1, NR5A2, NR6A1, NRBF2, NRBP1, NRDE2, NREP, NRF1, NRG1, NRGN, NRIP1, NRIP2, NRIP3, NRL
NRM, NSA2, NSD1, NSD2, NSD3, NSFL1C, NSL1, NSMCE1, NSMCE2, NSMCE3, NSMCE4A, NSMF, NSRP1, NSUN2, NSUN5, NSUN6, NSUN7, NT5C, NT5C1B, NTAQ1, NTHL1, NTMT1, NTMT2, NTS, NUAK1, NUAK2, NUB1, NUBP2, NUCB1, NUCB2, NUCKS1, NUDC, NUDCD1, NUDCD2, NUDT1, NUDT15, NUDT16, NUDT16L1, NUDT21, NUDT6, NUF2, NUFIP1, NUFIP2, NUGGC, NUMA1, NUMB, NUMBL, NUP107, NUP133, NUP153
NUP155, NUP160, NUP188, NUP205, NUP210, NUP214, NUP35, NUP37, NUP42, NUP43, NUP50, NUP54, NUP58, NUP62, NUP85, NUP88, NUP93, NUP98, NUPR1, NUPR2, NUSAP1, NUTF2, NUTM1, NUTM2A, NUTM2D, NUTM2G, NVL, NXF1, NXF2B, NXF3, NXF5, NXN, NXPH4, NXT1, NXT2, OAS1, OAS2, OAS3, OASL, OAZ1, OAZ2, OAZ3, OBI1, OCEL1, OCIAD1, OCLN, OCM2, ODAD2, ODAD4, ODC1
OFCC1, OFD1, OGA, OGFOD1, OGFOD3, OGFR, OGFRL1, OGG1, OGT, OIP5, OIT3, OLA1, OLIG1, OLIG2, OLIG3, ONECUT1, ONECUT2, ONECUT3, OPTN, ORC1, ORC2, ORC3, ORC4, ORC5, ORC6, OS9, OSBP, OSBP2, OSBPL11, OSBPL1A, OSBPL3, OSBPL5, OSBPL6, OSBPL9, OSCP1, OSER1, OSR1, OSR2, OSTF1, OTP, OTUD7A, OTUD7B, OTX1, OTX2, OVOL1, OVOL2, OVOL3, OXA1L, OXR1, OXSR1
P3H1, P3H4, P4HB, PA2G4, PAAF1, PABIR1, PABIR2, PABIR3, PABPC1, PABPC3, PABPN1, PACC1, PACRGL, PACSIN2, PACSIN3, PADI4, PAF1, PAGE1, PAGE2, PAGE2B, PAGE3, PAGE4, PAGE5, PAGR1, PAICS, PAIP1, PAK1IP1, PAK2, PAK4, PAK5, PAK6, PALB2, PALLD, PALM2AKAP2, PALM3, PALMD, PAM, PAN2, PAOX, PAPOLA, PAPOLB, PAPOLG, PAPPA2, PAPSS1, PAPSS2, PARD6A, PARG, PARK7, PARL, PARM1
PARN, PARP1, PARP10, PARP11, PARP12, PARP14, PARP15, PARP2, PARP3, PARP4, PARP6, PARP8, PARP9, PARPBP, PARVA, PASD1, PASK, PATL1, PATL2, PATZ1, PAWR, PAX1, PAX2, PAX3, PAX4, PAX5, PAX6, PAX7, PAX8, PAX9, PAXBP1, PAXIP1, PAXX, PBK, PBOV1, PBRM1, PBX1, PBX2, PBX3, PBX4, PBXIP1, PCBD1, PCBP1, PCBP2, PCDH7, PCED1A, PCED1B, PCF11, PCGF1, PCGF2
PCGF3, PCGF5, PCGF6, PCID2, PCIF1, PCLAF, PCM1, PCNA, PCNP, PCNX3, PCP4, PCP4L1, PCSK1N, PCSK9, PCYT1A, PDC, PDCD11, PDCD2, PDCD4, PDCD5, PDCD6, PDCD7, PDE2A, PDE3A, PDE4D, PDE4DIP, PDE5A, PDE6H, PDGFB, PDGFC, PDHA1, PDHA2, PDIK1L, PDLIM2, PDLIM5, PDLIM7, PDPK1, PDS5A, PDS5B, PDX1, PDXDC1, PDZD2, PDZD7, PDZD8, PDZK1, PDZRN3, PEA15, PEAK1, PEBP4, PEF1
PEG10, PEG3, PELI1, PELI2, PELO, PELP1, PEMT, PENK, PER1, PER2, PER3, PES1, PET100, PEX1, PEX10, PEX14, PEX19, PEX39, PEX5, PEX7, PFDN2, PFDN4, PFDN5, PFDN6, PFKFB1, PFN3, PGBD1, PGBD2, PGBD3, PGBD4, PGBD5, PGCKA1, PGK1, PGM1, PGR, PGRMC2, PHACTR1, PHACTR2, PHACTR3, PHACTR4, PHAX, PHB1, PHB2, PHC1, PHC2, PHC3, PHETA1, PHF1, PHF10, PHF11
PHF12, PHF13, PHF14, PHF19, PHF2, PHF20, PHF20L1, PHF21A, PHF21B, PHF23, PHF3, PHF5A, PHF6, PHF7, PHF8, PHIP, PHKA1, PHKA2, PHKB, PHLDA1, PHLDA2, PHLDB1, PHLDB3, PHLPP1, PHLPP2, PHOX2A, PHOX2B, PHRF1, PHTF1, PHTF2, PI4K2A, PI4KA, PI4KB, PIANP, PIAS1, PIAS2, PIAS3, PIAS4, PIBF1, PICALM, PICK1, PIDD1, PIEZO1, PIF1, PIK3C2A, PIK3C2B, PIK3C2G, PIK3C3, PIK3CB, PIK3CG
PIK3R1, PIK3R5, PIK3R6, PIKFYVE, PIM1, PIMREG, PIN1, PIN4, PINX1, PIP4K2A, PIP4K2B, PIP5K1A, PIP5K1C, PIR, PITPNM3, PITX1, PITX2, PITX3, PIWIL4, PJVK, PKD2, PKIA, PKIB, PKM, PKMYT1, PKN1, PKN2, PKN3, PKNOX1, PKNOX2, PKP1, PKP2, PKP3, PKP4, PLA2G4A, PLA2G5, PLA2G6, PLA2G7, PLAAT3, PLAAT4, PLAG1, PLAGL1, PLAGL2, PLCB1, PLCB2, PLCB3, PLCB4, PLCD4, PLCE1, PLCG1
PLCXD1, PLCXD2, PLCXD3, PLCZ1, PLD1, PLD2, PLEC, PLEKHA1, PLEKHA2, PLEKHA5, PLEKHA7, PLEKHD1, PLEKHF1, PLEKHF2, PLEKHG2, PLEKHG7, PLEKHN1, PLEKHO1, PLIN1, PLIN2, PLIN3, PLIN5, PLK1, PLK2, PLK3, PLK4, PLK5, PLRG1, PLSCR1, PLSCR2, PMEPA1, PMF1, PML, PMM2, PMS1, PMS2, PNCK, PNISR, PNKD, PNKP, PNLDC1, PNMA1, PNMA2, PNMA3, PNMA5, PNMA6A, PNMA8A, PNMA8B, PNN, PNO1
PNPT1, PNRC1, PNRC2, POGK, POGZ, POLA1, POLA2, POLB, POLD1, POLD2, POLD3, POLD4, POLDIP2, POLDIP3, POLE, POLE2, POLE3, POLE4, POLH, POLI, POLK, POLL, POLM, POLN, POLQ, POLR1A, POLR1B, POLR1C, POLR1D, POLR1E, POLR1F, POLR1G, POLR1H, POLR2A, POLR2B, POLR2C, POLR2D, POLR2E, POLR2F, POLR2G, POLR2H, POLR2I, POLR2J, POLR2J2, POLR2J3, POLR2K, POLR2L, POLR2M, POLR3A, POLR3B
POLR3C, POLR3D, POLR3E, POLR3F, POLR3G, POLR3GL, POLR3H, POLR3K, POM121, POM121C, POM121L12, POM121L2, POMC, POMP, POMZP3, POP1, POP4, POP5, POP7, POT1, POU1F1, POU2AF1, POU2AF2, POU2F1, POU2F2, POU2F3, POU3F1, POU3F2, POU3F3, POU3F4, POU4F1, POU4F2, POU4F3, POU5F1, POU5F1B, POU5F2, POU6F1, POU6F2, PPAN, PPARA, PPARD, PPARG, PPARGC1A, PPARGC1B, PPAT, PPEF1, PPFIA1, PPFIBP1, PPHLN1, PPIA
PPIB, PPID, PPIE, PPIF, PPIG, PPIH, PPIL1, PPIL2, PPIL3, PPIL4, PPIL6, PPL, PPM1A, PPM1B, PPM1D, PPM1E, PPM1G, PPM1H, PPM1J, PPM1L, PPM1M, PPM1N, PPP1CA, PPP1CB, PPP1CC, PPP1R10, PPP1R11, PPP1R13B, PPP1R13L, PPP1R15A, PPP1R16B, PPP1R17, PPP1R2, PPP1R26, PPP1R35, PPP1R36, PPP1R3A, PPP1R3D, PPP1R3F, PPP1R3G, PPP1R7, PPP1R8, PPP1R9B, PPP2CA, PPP2CB, PPP2R1A, PPP2R1B, PPP2R2A, PPP2R3A, PPP2R3B
PPP2R3C, PPP2R5A, PPP2R5B, PPP2R5C, PPP2R5D, PPP2R5E, PPP3CA, PPP3CB, PPP3CC, PPP3R1, PPP4C, PPP4R2, PPP4R3A, PPP4R3B, PPP5C, PPP6C, PPP6R3, PPRC1, PPWD1, PQBP1, PRAC1, PRAM1, PRAME, PRAMEF1, PRAMEF10, PRAMEF11, PRAMEF12, PRAMEF13, PRAMEF15, PRAMEF17, PRAMEF18, PRAMEF19, PRAMEF2, PRAMEF20, PRAMEF22, PRAMEF26, PRAMEF4, PRAMEF5, PRAMEF6, PRAMEF7, PRAMEF8, PRAMEF9, PRC1, PRCC, PRDM1, PRDM10, PRDM11, PRDM12, PRDM13, PRDM14
PRDM15, PRDM16, PRDM2, PRDM4, PRDM5, PRDM6, PRDM7, PRDM8, PRDM9, PRDX1, PRDX4, PRDX6, PREB, PREP, PREX2, PRG4, PRICKLE1, PRICKLE2, PRIM2, PRIMPOL, PRKAA1, PRKAA2, PRKACA, PRKACB, PRKAG2, PRKAR2A, PRKAR2B, PRKCA, PRKCB, PRKCD, PRKCE, PRKCG, PRKCI, PRKCQ, PRKCZ, PRKD1, PRKD2, PRKD3, PRKDC, PRKG1, PRKG2, PRKN, PRKRIP1, PRKX, PRLR, PRM1, PRM2, PRM3, PRMT1, PRMT2
PRMT3, PRMT5, PRMT6, PRMT7, PRNP, PROCA1, PROM1, PROP1, PROSER1, PROSER2, PROSER3, PROX1, PROX2, PRP4K, PRPF18, PRPF19, PRPF3, PRPF31, PRPF38A, PRPF38B, PRPF39, PRPF4, PRPF40A, PRPF40B, PRPF6, PRPF8, PRPH, PRPSAP2, PRR11, PRR13, PRR14, PRR14L, PRR15, PRR15L, PRR16, PRR19, PRR22, PRR23A, PRR23B, PRR23E, PRR27, PRR3, PRR30, PRR32, PRR35, PRR5, PRR5L, PRR7, PRRC2A, PRRC2C
PRRX1, PRRX2, PRSS37, PRSS50, PRSS8, PRUNE1, PRUNE2, PRX, PRY, PSEN1, PSIP1, PSKH1, PSKH2, PSMA1, PSMA2, PSMA3, PSMA4, PSMA5, PSMA6, PSMA7, PSMA8, PSMB1, PSMB10, PSMB11, PSMB2, PSMB3, PSMB4, PSMB5, PSMB6, PSMB7, PSMB8, PSMB9, PSMC1, PSMC2, PSMC3, PSMC3IP, PSMC4, PSMC5, PSMC6, PSMD1, PSMD10, PSMD11, PSMD12, PSMD14, PSMD3, PSMD5, PSMD6, PSMD7, PSMD8, PSMD9
PSME1, PSME2, PSME3, PSME3IP1, PSME4, PSMG1, PSMG2, PSORS1C1, PSPC1, PTAR1, PTBP1, PTBP2, PTBP3, PTDSS1, PTDSS2, PTEN, PTF1A, PTGES2, PTGES3, PTGIS, PTGS2, PTHLH, PTK2, PTK2B, PTK6, PTMA, PTMS, PTOV1, PTP4A1, PTP4A2, PTP4A3, PTPA, PTPDC1, PTPN12, PTPN13, PTPN14, PTPN18, PTPN2, PTPN20, PTPN22, PTPN23, PTPN6, PTPRA, PTPRB, PTPRE, PTS, PTTG1, PTTG1IP, PTTG2, PUF60
PUM1, PUM2, PUM3, PURA, PURB, PURG, PUS1, PUS10, PUS3, PUS7, PUS7L, PUSL1, PWP1, PWP2, PWWP2A, PWWP2B, PWWP3A, PWWP3B, PXDC1, PYCARD, PYCR1, PYDC2, PYGB, PYGO1, PYGO2, PYHIN1, PYM1, QKI, QRICH1, QSER1, QSOX2, QTRT1, R3HCC1L, R3HDM2, R3HDM4, RAB10, RAB11B, RAB11FIP1, RAB11FIP4, RAB11FIP5, RAB24, RAB31, RAB34, RAB3GAP1, RAB3IP, RAB6C, RAB8A, RAB9A, RABEP1, RABIF
RABL6, RACGAP1, RACK1, RAD1, RAD17, RAD18, RAD21, RAD21L1, RAD23A, RAD23B, RAD50, RAD51, RAD51AP1, RAD51AP2, RAD51B, RAD51C, RAD51D, RAD52, RAD54B, RAD54L, RAD54L2, RAD9A, RAD9B, RADX, RAE1, RAF1, RAG1, RAG2, RAI1, RAI14, RALBP1, RALGAPA1, RALGDS, RALGPS2, RALY, RALYL, RAMAC, RAN, RANBP1, RANBP10, RANBP17, RANBP2, RANBP3, RANBP3L, RANBP6, RANBP9, RANGAP1, RANGRF, RAP1A, RAP1B
RAP1GDS1, RAPGEF3, RAPGEF4, RAPGEF5, RAPGEF6, RAPGEFL1, RARA, RARB, RARG, RASA2, RASA4, RASAL2, RASD1, RASD2, RASGEF1B, RASGEF1C, RASGRF2, RASGRP3, RASL10A, RASL11A, RASL11B, RASSF1, RASSF2, RASSF5, RAVER1, RAVER2, RAX, RAX2, RB1, RB1CC1, RBAK, RBBP4, RBBP5, RBBP6, RBBP7, RBBP8, RBBP8NL, RBBP9, RBCK1, RBFA, RBFOX1, RBFOX2, RBFOX3, RBL1, RBL2, RBM10, RBM11, RBM12, RBM12B, RBM14
RBM15, RBM15B, RBM17, RBM18, RBM19, RBM20, RBM22, RBM23, RBM24, RBM25, RBM27, RBM28, RBM3, RBM33, RBM34, RBM38, RBM39, RBM4, RBM41, RBM42, RBM45, RBM46, RBM47, RBM48, RBM4B, RBM5, RBM6, RBM7, RBM8A, RBMS1, RBMS2, RBMS3, RBMX, RBMX2, RBMXL1, RBMXL2, RBMXL3, RBMY1A1, RBMY1B, RBMY1D, RBMY1E, RBMY1F, RBPJ, RBPJL, RBPMS, RBPMS2, RBSN, RBX1, RCAN1, RCAN2
RCAN3, RCBTB1, RCC1, RCC2, RCHY1, RCL1, RCOR1, RCOR2, RCOR3, RCSD1, RD3, RD3L, RDH12, RDM1, RDX, REC114, REC8, RECQL, RECQL4, RECQL5, REDIC1, REEP4, REL, RELA, RELB, RELCH, REP15, REPIN1, RERE, RERG, RESF1, REST, RETREG2, REV1, REV3L, REX1BD, REXO1, REXO2, REXO4, RFC1, RFC2, RFC3, RFC4, RFC5, RFFL, RFLNA, RFLNB, RFTN1, RFTN2, RFWD3
RFX1, RFX2, RFX3, RFX4, RFX5, RFX6, RFX7, RFX8, RFXANK, RFXAP, RGCC, RGN, RGPD6, RGS10, RGS11, RGS12, RGS13, RGS14, RGS16, RGS17, RGS19, RGS2, RGS20, RGS22, RGS3, RGS4, RGS6, RGS7, RGS7BP, RGS8, RGSL1, RHEBL1, RHEX, RHNO1, RHOA, RHOB, RHOG, RHOXF1, RHOXF2, RHOXF2B, RIC1, RIC8A, RIC8B, RICTOR, RIDA, RIF1, RIIAD1, RIMOC1, RIN3, RING1
RINL, RINT1, RIOK2, RIOX1, RIOX2, RIPK4, RIPPLY1, RIPPLY2, RIPPLY3, RIT2, RITA1, RLF, RLIM, RMC1, RMDN2, RMDN3, RMI1, RMI2, RNASEH1, RNASEH2A, RNASEH2B, RNASEH2C, RNASEL, RND3, RNF10, RNF11, RNF111, RNF112, RNF113A, RNF113B, RNF126, RNF13, RNF138, RNF14, RNF141, RNF146, RNF151, RNF157, RNF166, RNF168, RNF169, RNF17, RNF187, RNF2, RNF20, RNF207, RNF212, RNF212B, RNF216, RNF25